L-arginine biosynthesis in Anaeromyxobacter dehalogenans (strain ATCC BAA-258 / DSM 21875 / 2CP-1)

Class: Amino-acid biosynthesis

Regulator: Arginine repressor, gene argR (A2cp1_0613), UniProt B8JC48
  Location: Cytoplasm
  Function: Regulates arginine biosynthesis genes.

Sub-pathway: L-arginine from L-ornithine and carbamoyl phosphate
Step 3 of 3: Argininosuccinate lyase, gene argH (A2cp1_4220), UniProt B8JAN8, EC 4.3.2.1
  2-(N(omega)-L-arginino)succinate = fumarate + L-arginine [RHEA:24020]
  Location: Cytoplasm
  Evidence for the pathway: by sequence model

Sub-pathway: N(2)-acetyl-L-ornithine from L-glutamate
Step 2 of 4: Acetylglutamate kinase, gene argB (A2cp1_0192), UniProt B8J8V3, EC 2.7.2.8
  N-acetyl-L-glutamate + ATP = N-acetyl-L-glutamyl 5-phosphate + ADP [RHEA:14629]
  Location: Cytoplasm
  Evidence for the pathway: by sequence model
